Caption: Correlation analysis of differentially abundant metabolites and network analysis for the CE and control groups. a Visual representation of metabolite abundance utilizes a color-coded system, where metabolites are depicted as dots. Bright red dots signify significantly upregulated metabolites, while bright blue dots indicate significantly downregulated metabolites. Additionally, metabolic pathways are outlined by green boxes, and directional flow of metabolic reactions is illustrated by connecting lines. b Red dots represent a metabolic pathway, yellow dots represent information on a substance-associated regulatory enzyme, green dots illustrate a background substance for a metabolic pathway, purple dots represent information on the molecular modules of a class of substances, blue dots show chemical interactions of a substance, and green squares represent differential substances obtained from this comparison
Paper: Identification of serum biomarkers for cystic echinococcosis in sheep through untargeted metabolomic analysis using LC–MS/MS technology. Xiao-Xia Wu, et al. Parasit Vectors. 2024;17(NA). PMC11686990, F6
Pathway figure: Correlation analysis of differentially abundant metabolites and network analysis for the CE and control groups
